EC 3.4.21.73: u-Plasminogen activator (BRENDA) (part 2 of 7)
Reaction: Specific cleavage of Arg-/-Val bond in plasminogen to form plasmin

Cui, Z.h.; Yang, T.; Gao, Q.g.; Wang, Y. Urokinase plasminogen activator (uPA) is a positive regulator of outer root sheath keratinocyte proliferation (2004), Cell Biol. Int., 28, 571-575.
Organisms: Mus musculus
Natural substrates and products: enzyme protein is consistently elevated in the hyperproliferative hair follicle keratinocyte, and inhibiton of enzyme decreases hair follicle keratinocyte proliferation
Inhibitors (-): amiloride (significant reduction of hair follicle keratinocyte proliferation); enzyme-specific antibody (significant reduction of hair follicle keratinocyte proliferation)
Source tissue: epidermis (outer root sheath keratinocyte of vibrissa follicle); hair follicle (outer root sheath keratinocyte of vibrissa follicle); keratinocyte (outer root sheath keratinocyte of vibrissa follicle)

Al-Ejeh, F.; Croucher, D.; Ranson, M. Kinetic analysis of plasminogen activator inhibitor type-2: urokinase complex formation and subsequent internalization by carcinoma cell lines (2004), Exp. Cell Res., 297, 259-271.
Organisms: Homo sapiens
Inhibitors (-): PAI-2 (i.e. plasminogen activator inhibitor type 2, cell-surface enzyme:PAI-2 complex formation is reflective of complete enzyme inhibition, kinetic analysis of inhibition)
Source tissue: MCF-7 cell (breast cancer cell); MDA-MB-231 cell (breast cancer cell); PC-3 cell; T-47D cell (breast cancer cell)
Application: analysis (assay of cellular internalization and localization of enzyme:PAI-2 inhibitor complex based on the use of inhibitor labelled with Alexa488 fluorochrome and a polyclonal antibody)

Li, H.; Soria, C.; Griscelli, F.; Opolon, P.; Soria, J.; Yeh, P.; Legrand, C.; Vannier, J.P.; Belin, D.; Perricaudet, M.; Lu, H. Amino-terminal fragment of urokinase inhibits tumor cell invasion in vitro and in vivo: respective contribution of the urokinase plasminogen activator receptor-dependent or -independent pathway (2005), Hum. Gene Ther., 16, 1157-1167.
Organisms: Homo sapiens, Mus musculus
Inhibitors (-): humanized murine ATF, i.e. an amino-terminal fragment of urokinase, represses 79% of membrane-associated enzyme activity on MDA-MB-231 cells, murine ATF represses 29% of activity [Homo sapiens]; humanized murine ATF, i.e. an amino-terminal fragment of urokinase, represses 29% of membrane-associated enzyme activity on LLC cells, murine ATF represses 74% of activity [Mus musculus]
Source tissue: LLC cell [Mus musculus]; MDA-MB-231 cell (breast cancer cell) [Homo sapiens]
Application: medicine (amino-terminal fragment ATF of urokinase exerts an antitumor effect via dual mechanisms: essentially through targeting the uPA-uPAR system via the EGF-like domain and partially through targeting a uPAR-indepedent interaction via the kringle domain) [Mus musculus, Homo sapiens]

Gandhari, M.; Arens, N.; Majety, M.; Dorn-Beineke, A.; Hildenbrand, R. Urokinase-type plasminogen activator induces proliferation in breast cancer cells (2006), Int. J. Oncol., 28, 1463-1470.
Organisms: Homo sapiens
Source tissue: MDA-MB-231 cell (breast cancer cell)
Variants: reduction of enzyme expression by 53% by stable transfection with antisense/vector construct and by 65% by siRNa transfection results in strong decrease of cellular proliferation activity. Exogenous addition of high-molecular-weight enzyme or enzyme N-terminal fragment lead to increased cell proliferation

Schweinitz, A.; Steinmetzer, T.; Banke, I.J.; Arlt, M.J.; Sturzebecher, A.; Schuster, O.; Geissler, A.; Giersiefen, H.; Zeslawska, E.; Jacob, U.; Kruger, A.; Sturzebecher, J. Design of novel and selective inhibitors of urokinase-type plasminogen activator with improved pharmacokinetic properties for use as antimetastatic agents (2004), J. Biol. Chem., 279, 33613-33622.
Organisms: Homo sapiens
Protein: PLAU (P00749)
Inhibitors (-): N-(benzylsulfonyl)-D-seryl-N-(4-carbamimidoylbenzyl)-L-alaninamide (comparison of specificity with five additional trypsin-like serine-proteases); N-(benzylsulfonyl)-D-seryl-N-(4-carbamimidoylbenzyl)-L-prolinamide (comparison of specificity with five additional trypsin-like serine-proteases); N-(benzylsulfonyl)-D-seryl-N-(4-carbamimidoylbenzyl)-L-serinamide (comparison of specificity with five additional trypsin-like serine-proteases); N-(benzylsulfonyl)-D-seryl-N-(4-carbamimidoylbenzyl)glycinamide (comparison of specificity with five additional trypsin-like serine-proteases); N-[(4-aminobenzyl)sulfonyl]-D-seryl-N-(4-carbamimidoylbenzyl)glycinamide (comparison of specificity with five additional trypsin-like serine-proteases); N-[(4-chlorobenzyl)sulfonyl]-D-seryl-N-(4-carbamimidoylbenzyl)-L-alaninamide (comparison of specificity with five additional trypsin-like serine-proteases); N-[(4-chlorobenzyl)sulfonyl]-D-seryl-N-(4-carbamimidoylbenzyl)-L-serinamide (comparison of specificity with five additional trypsin-like serine-proteases); N-[(4-methylbenzyl)sulfonyl]-D-seryl-N-(4-carbamimidoylbenzyl)-L-alaninamide (comparison of specificity with five additional trypsin-like serine-proteases); N-[(4-nitrobenzyl)sulfonyl]-D-seryl-N-(4-carbamimidoylbenzyl)glycinamide (comparison of specificity with five additional trypsin-like serine-proteases); N-[[4-(methoxycarbonyl)benzyl]sulfonyl]-D-seryl-N-(4-carbamimidoylbenzyl)-L-alaninamide (comparison of specificity with five additional trypsin-like serine-proteases)
Ki: 0.0076 mM for N-[(4-chlorobenzyl)sulfonyl]-D-seryl-N-(4-carbamimidoylbenzyl)-L-alaninamide; 0.0077 mM for N-(benzylsulfonyl)-D-seryl-N-(4-carbamimidoylbenzyl)-L-alaninamide; 0.01 mM for N-[(4-methylbenzyl)sulfonyl]-D-seryl-N-(4-carbamimidoylbenzyl)-L-alaninamide; 0.013 mM for N-(benzylsulfonyl)-D-seryl-N-(4-carbamimidoylbenzyl)-L-prolinamide; 0.018 mM for N-[(4-aminobenzyl)sulfonyl]-D-seryl-N-(4-carbamimidoylbenzyl)glycinamide; 0.018 mM for N-[[4-(methoxycarbonyl)benzyl]sulfonyl]-D-seryl-N-(4-carbamimidoylbenzyl)-L-alaninamide; 0.02 mM for N-(benzylsulfonyl)-D-seryl-N-(4-carbamimidoylbenzyl)-L-serinamide; 0.023 mM for N-[(4-chlorobenzyl)sulfonyl]-D-seryl-N-(4-carbamimidoylbenzyl)-L-serinamide; 0.024 mM for N-[(4-nitrobenzyl)sulfonyl]-D-seryl-N-(4-carbamimidoylbenzyl)glycinamide; 0.036 mM for N-(benzylsulfonyl)-D-seryl-N-(4-carbamimidoylbenzyl)glycinamide
Crystal structure: in complex with inhibitor N-[(4-chlorobenzyl)sulfonyl]-D-seryl-N-(4-carbamimidoylbenzyl)-L-alaninamide, N-(benzylsulfonyl)-D-seryl-N-(4-carbamimidoylbenzyl)-L-serinamide and N-(benzylsulfonyl)-D-seryl-N-(4-carbamimidoylbenzyl)glycinamide
Application: medicine (treatment of cancer with small-molecule active-site inhibitors with a C-terminal 4-amindinobenzylamide residue to prevent metastasis. Inhibitor dose of 2 x 1.5 mg/kg/day of inhibitor N-(benzylsulfonyl)-D-seryl-N-(4-carbamimidoylbenzyl)-L-serinamide reduces number of metastases to 4.6% in mice)

Madsen, M.A.; Deryugina, E.I.; Niessen, S.; Cravatt, B.F.; Quigley, J.P. Activity-based protein profiling implicates urokinase activation as a key step in human fibrosarcoma intravasation (2006), J. Biol. Chem., 281, 15997-16005.
Organisms: Homo sapiens
Natural substrates and products: active enzyme promotes tumor progression, activation of enzyme appears as a key step in tumor progression
Source tissue: HT-1080 cell (fibrosarcoma cell line)
Application: medicine (active enzyme promotes tumor progression, activation of enzyme appears as a key step in tumor progression. Inhibition of enzyme with natural or synthetic inhibitors diminishes high intravasating Matrigel invasion in vitro and intravasation and metastasis in vivo)

Gonzalez-Cuevas, J.; Bueno-Topete, M.; Armendariz-Borunda, J. Urokinase plasminogen activator stimulates function of active forms of stromelysin and gelatinases (MMP-2 and MMP-9) in cirrhotic tissue (2006), J. Gastroenterol. Hepatol., 21, 1544-1554.
Organisms: Homo sapiens
Natural substrates and products: plasminogen + H2O -> plasmin + ?
Inhibitors (-): penicilloic acid; plasminogen activator inhibitor-1
Source tissue: hepatic stellate cell (high enzyme level); HSC 180 cell (a hepatic stellate cell line); liver
Variants: functional overexpression of the enzyme in hepatic stellate cells, using an adenoviral vector system, produces downregulation of pro-fibrogenic genes involved in liver fibrosis, and results in a highly specific decrease of TGF-beta expression, and at the same time of genes such as PAI-1, TIMP-1, and collagen type I, which respond to intracellular signals generated by TGF-beta and are involved in perpetuation of fibrogenesis, it also results in upregulation of MMP-3, MMP-2 and MMP-9 activities, overview
Subunits: x * 54000
Molecular weight: 54000 Da (x * 54000)
pH optimum: 8.3 (assay at)
Temperature optimum: 37 °C (assay at)
Cloning: functional overexpression of the enzyme in hepatic stellate cells, using an adenoviral vector system
Names used: uPA; Urokinase plasminogen activator

Jin, T.; Bokarewa, M.; Tarkowski, A. Urokinase-type plasminogen activator, an endogenous antibiotic (2005), J. Infect. Dis., 192, 429-437.
Organisms: Mus musculus
Source tissue: blood plasma; kidney
Application: medicine (after infection with staphylococci, level of metabolically active enzyme is unaltered in plasma but significantly decreased in kidney homogenate. Enzyme acts as endogenous antibacterial substance. Decrease in enzyme level in infected organs may be due to dramatically increased production of plasminogen activator inhibitor type I)

Joossens, J.; Van der Veken, P.; Lambeir, A.M.; Augustyns, K.; Haemers, A. Development of irreversible diphenyl phosphonate inhibitors for urokinase plasminogen activator (2004), J. Med. Chem., 47, 2411-2413.
Organisms: Homo sapiens
Protein: commercial preparation from Sigma Aldrich
Substrates and products: L-pyroGlu-Gly-L-Arg-4-nitroanilide + H2O -> L-pyroGlu-Gly-L-Arg + 4-nitroaniline (i.e. S-2444)
Inhibitors (-): diphenyl (N-benzyloxycarbonyl-D-seryl-L-alanyl)amino-(3-guanylpropyl)methanephosphonate (50% inhibition at 0.000061 mM); diphenyl (N-benzyloxycarbonyl-D-seryl-L-alanyl)amino-(4-guanylbutyl)methanephosphonate (50% inhibition at 0.00025 mM); diphenyl (N-benzyloxycarbonyl-D-seryl-L-alanyl)amino-(4-guanylphenyl)methanephosphonate (50% inhibition at 0.0016 mM); diphenyl 1-(N-benzyloxycarbonyl-D-seryl-L-alanyl)amino-2-(4-guanylphenyl)ethanephosphonate (50% inhibition at 0.000057 mM); trans-diphenyl N-(N-benzyloxycarbonyl-D-seryl-L-alanyl)amino-(4-(guanylmethyl)-cyclohexyl)methanephosphonate (50% inhibition at 0.0011 mM)

Zhao, G.; Yuan, C.; Bian, C.; Hou, X.; Shi, X.; Ye, X.; Huang, Z.; Huang, M. Protein expression and preliminary crystallographic analysis of amino-terminal fragment of urokinase-type plasminogen activator (2006), Protein Expr. Purif., 49, 71-77.
Organisms: Homo sapiens
Protein: recombinant amino-terminal fragment S1-E143 expressed in Pichia pastoris
Crystal structure: recombinant amino-terminal fragment S1-E143 expressed in Pichia pastoris

Sun, Z.; Liu, J.N. Mutagenesis at Pro309 of single-chain urokinase-type plasminogen activator alters its catalytic properties (2005), Proteins, 61, 870-877.
Organisms: Homo sapiens
Substrates and products: L-pyroGlu-Gly-L-Arg-4-nitroanilide + H2O -> L-pyroGlu-Gly-L-Arg + 4-nitroaniline (i.e. S-2444)
KM: 0.053 mM for L-pyroGlu-Gly-L-Arg-4-nitroanilide (wild-type, pH 8.0, 22°C); 0.079 mM for L-pyroGlu-Gly-L-Arg-4-nitroanilide (mutant P309S, pH 8.0, 22°C); 0.081 mM for L-pyroGlu-Gly-L-Arg-4-nitroanilide (mutant P309A, pH 8.0, 22°C); 0.087 mM for L-pyroGlu-Gly-L-Arg-4-nitroanilide (mutant P309AT, pH 8.0, 22°C); 0.102 mM for L-pyroGlu-Gly-L-Arg-4-nitroanilide (mutant P309V, pH 8.0, 22°C); 0.11 mM for L-pyroGlu-Gly-L-Arg-4-nitroanilide (mutant P309G, pH 8.0, 22°C); 0.129 mM for L-pyroGlu-Gly-L-Arg-4-nitroanilide (mutant P309N, pH 8.0, 22°C); 0.153 mM for L-pyroGlu-Gly-L-Arg-4-nitroanilide (mutant P309L, pH 8.0, 22°C); 0.175 mM for L-pyroGlu-Gly-L-Arg-4-nitroanilide (mutant P309D, pH 8.0, 22°C); 0.235 mM for L-pyroGlu-Gly-L-Arg-4-nitroanilide (mutant P309R, pH 8.0, 22°C); 0.268 mM for L-pyroGlu-Gly-L-Arg-4-nitroanilide (mutant P309H, pH 8.0, 22°C); 0.361 mM for L-pyroGlu-Gly-L-Arg-4-nitroanilide (mutant P309F, pH 8.0, 22°C); 0.452 mM for L-pyroGlu-Gly-L-Arg-4-nitroanilide (mutant P309W, pH 8.0, 22°C)
Variants: P309A (60% increase in KM-value for L-pyroGlu-Gly-L-Arg-4-nitroanilide); P309D (200% increase in KM-value for L-pyroGlu-Gly-L-Arg-4-nitroanilide, about 15% decrease in activation by Lys-plasmin); P309F (500% increase in KM-value for L-pyroGlu-Gly-L-Arg-4-nitroanilide, about 15% decrease in activation by Lys-plasmin); P309G (100% increase in KM-value for L-pyroGlu-Gly-L-Arg-4-nitroanilide); P309H (400% increase in KM-value for L-pyroGlu-Gly-L-Arg-4-nitroanilide, about 15% decrease in activation by Lys-plasmin); P309L (250% increase in KM-value for L-pyroGlu-Gly-L-Arg-4-nitroanilide); P309N (150% increase in KM-value for L-pyroGlu-Gly-L-Arg-4-nitroanilide); P309R (350% increase in KM-value for L-pyroGlu-Gly-L-Arg-4-nitroanilide, about 15% decrease in activation by Lys-plasmin); P309S (50% increase in KM-value for L-pyroGlu-Gly-L-Arg-4-nitroanilide); P309T (60% increase in KM-value for L-pyroGlu-Gly-L-Arg-4-nitroanilide, about 15% decrease in activation by Lys-plasmin); P309V (80% increase in KM-value for L-pyroGlu-Gly-L-Arg-4-nitroanilide); P309W (700% increase in KM-value for L-pyroGlu-Gly-L-Arg-4-nitroanilide)

Huai, Q.; Mazar, A.P.; Kuo, A.; Parry, G.C.; Shaw, D.E.; Callahan, J.; Li, Y.; Yuan, C.; Bian, C.; Chen, L.; Furie, B.; Furie, B.C.; Cines, D.B.; Huang, M. Structure of human urokinase plasminogen activator in complex with its receptor (2006), Science, 311, 656-659.
Organisms: Homo sapiens
Crystal structure: N-terminal fragment, in complex with urokinase receptor and an antibody against the receptor

Van Leer, C.; Stutz, M.; Haeberli, A.; Geiser, T. Urokinase plasminogen activator released by alveolar epithelial cells modulates alveolar epithelial repair in vitro (2005), Thromb. Haemost., 94, 1257-1264.
Organisms: Homo sapiens
Natural substrates and products: enzyme released by alveolar epithelial cells alters alveolar epithelial repair in vitro by modulating the underlying fibrin matrix
Source tissue: A-549 cell (A-549 alveolar epithelial cell cultured on a fibrin matrix, stimulation by interleukin 1beta results in increased levels of enzyme in culture supernatant); epithelial cell (A-549 alveolar epithelial cell cultured on a fibrin matrix, stimulation by interleukin 1beta results in increased levels of enzyme in culture supernatant)

DiPasquale, D.M.; Cheng, M.; Billich, W.; Huang, S.A.; van Rooijen, N.; Hornberger, T.A.; Koh, T.J. Urokinase-type plasminogen activator and macrophages are required for skeletal muscle hypertrophy in mice (2007), Am. J. Physiol. Cell Physiol., 293, C1278-C1285.
Organisms: Mus musculus, Mus musculus C57BL/6
Protein: C57BL/6 mice [Mus musculus, Mus musculus C57BL/6]
Natural substrates and products: urokinase-type plasminogen activator and macrophages are required for skeletal muscle hypertrophy in mice, depletion of macrophages leads to reduced hypertrophy of muscles, overview [Mus musculus, Mus musculus C57BL/6]
Localisation: extracellular [Mus musculus]
Source tissue: skeletal muscle [Mus musculus]
Variants: compensatory skeletal muscle hypertrophy is abrogated in enzyme null mice, overview [Mus musculus]
Names used: uPA [Mus musculus]; Urokinase-type plasminogen activator [Mus musculus]

Andersen, L.M.; Wind, T.; Hansen, H.D.; Andreasen, P.A. A cyclic peptidylic inhibitor of murine urokinase-type plasminogen activator: changing species specificity by substitution of a single residue (2008), Biochem. J., 15, 447-457.
Organisms: Homo sapiens, Mus musculus
Natural substrates and products: plasminogen + H2O -> plasmin + ? [Mus musculus, Homo sapiens]
Substrates and products: plasminogen + H2O -> plasmin + ? (human Glu-plasminogen) [Mus musculus, Homo sapiens]; S-2444 + H2O -> pyroGlu-Gly-Arg + 4-nitroaniline (chromogenic substrate) [Mus musculus, Homo sapiens]
Inhibitors (-): phage-displayed peptide library screening for murine uPA-binding peptide sequences, overview [Mus musculus]; mupain-1 (i.e. CPAYSRYLDC, isolated from a murine peptide library and reconstructed, no inhibition of wild-type human enzyme, since the inhibitor is highly specific for the murine enzyme, but inhibition by the human enzyme mutant H99Y, overview, expression of mupain-1 peptide sequence in fusion with the N-terminal domains of the phage coat protein g3p in Escherichia coli) [Homo sapiens]; mupain-1 (i.e. CPAYSRYLDC, isolated from a murine peptide library and reconstructed, competitive and highly selective inhibitor, R6 of mupain-1 is the P1 residue, extended binding interaction including the P5, P3, P2, P1, and P1' residues of mupain-1 and the specificity pocket, the catalytic triad, and the amino acids 41, 99 and 192 located in and around the active site of murine uPA, overview, expression of mupain-1 peptide sequence in fusion with the two N-terminal domains of g3p, D1 and D2 in Escherichia coli) [Mus musculus]
Ki: inhibition kinetics [Mus musculus, Homo sapiens]; 0.0004 mM for mupain-1 (pH 7.4, 37°C) [Mus musculus]; 0.0036 mM for mupain-1 (pH 7.4, 37°C, mutant V41K/H99Y/Q192K) [Homo sapiens]; 0.0069 mM for mupain-1 (pH 7.4, 37°C, mutant V41K/H99Y) [Homo sapiens]; 0.0153 mM for mupain-1 (pH 7.4, 37°C, mutant H99Y) [Homo sapiens]
KM: kinetics [Mus musculus, Homo sapiens]
Source tissue: commercial preparation (purified enzyme) [Mus musculus, Homo sapiens]
Variants: H99Y (site-directed mutagenesis, the mutation exchanges the human residue H99 for the murine equivalent Y99, rendering the mutant enzyme susceptible for inhibition by the murine peptide sequence mupain-1, overview) [Homo sapiens]; H99Y/Q192K (site-directed mutagenesis, the mutations exchanges the human residues for the murine equivalents, rendering the mutant enzyme susceptible for inhibition by the murine peptide sequence mupain-1, overview) [Homo sapiens]; V41K/H99Y (site-directed mutagenesis, the mutations exchanges the human residues for the murine equivalents, rendering the mutant enzyme susceptible for inhibition by the murine peptide sequence mupain-1, overview) [Homo sapiens]; V41K/H99Y/Q192K (site-directed mutagenesis, the mutations exchanges the human residues for the murine equivalents, rendering the mutant enzyme susceptible for inhibition by the murine peptide sequence mupain-1, overview) [Homo sapiens]
pH optimum: 7.4 (assay at) [Mus musculus, Homo sapiens]
Temperature optimum: 37 °C (assay at) [Mus musculus, Homo sapiens]
Cloning: expression of mutant enzymes in HEK-293T cells [Homo sapiens]
Application: drug development (uPA is a potential therapeutic target in a variety of pathological conditions, including cancer) [Homo sapiens]
Names used: uPA [Mus musculus, Homo sapiens]; Urokinase-type plasminogen activator [Mus musculus, Homo sapiens]

Sasajima, M.; Moriwaki, S.; Hotta, M.; Kitahara, T.; Takema, Y. trans-3,4-Dimethyl-3-hydroxyflavanone, a hair growth enhancing active component, decreases active transforming growth factor beta2 (TGF-beta2) through control of urokinase-type plasminogen activator (uPA) on the surface of keratinocytes (2008), Biol. Pharm. Bull., 31, 449-453.
Organisms: Homo sapiens
Natural substrates and products: trans-3,4-dimethyl-3-hydroxyflavanone, a hair growth enhancing active component, decreases active transforming growth factor beta2 and the TGF-b 2 activation cascade through control of uPA on the surface of keratinocytes, mechanism, overview; plasminogen + H2O -> plasmin + ?
Substrates and products: plasminogen + H2O -> plasmin + ? (human plasminogen); t-butyloxycarbonyl-valyl-leucyl-lysine-4-methylcoumaryl-7-amide + H2O -> Boc-L-Val-L-Leu-L-Lys + 7-amino-4-methylcoumarin
Inhibitors (-): trans-3,4'-dimethyl-3-hydroxyflavanone (i.e. t-flavanone, a synthetic compound with hair growth enhancing activity that is effective against male pattern alopecia, inhibits the enzyme on the surface of keratinocytes, overview)
Localisation: cell surface (on keratinocytes); extracellular
Source tissue: keratinocyte (cell surface)
pH optimum: 7.5 (assay at)
Temperature optimum: 37 °C (assay at)
Names used: uPA; Urokinase-type plasminogen activator

Kim, T.D.; Song, K.S.; Li, G.; Choi, H.; Park, H.D.; Lim, K.; Hwang, B.D.; Yoon, W.H. Activity and expression of urokinase-type plasminogen activator and matrix metalloproteinases in human colorectal cancer (2006), BMC Cancer, 6, 211.
Organisms: Homo sapiens
Natural substrates and products: the enzyme is involved in colorectal cancer invasion and metastasis; plasminogen + H2O -> plasmin + ?
Source tissue: colon (very low enzyme content); colonic carcinoma cell; colorectal cancer cell; uPA is expressed differentially in colon and rectal cancers, expression analysis, overview; rectal carcinoma cell
Subunits: x * 55000, SDS-PAGE
Molecular weight: 55000 Da (x * 55000, SDS-PAGE)
pH optimum: 8 (assay at)
Temperature optimum: 37 °C (assay at)
Names used: uPA; Urokinase-type plasminogen activator

Heynekamp, J.J.; Hunsaker, L.A.; Vander Jagt, T.A.; Deck, L.M.; Vander Jagt, D.L. Uncharged isocoumarin-based inhibitors of urokinase-type plasminogen activator (2006), BMC Chem. Biol., 6, 1.
Organisms: Homo sapiens
Natural substrates and products: the enzyme plays a major role in extracellular proteolytic events associated with tumor cell growth, migration and angiogenesis
Substrates and products: structure activity relationship
Inhibitors (-): 2-[2-(7-amino-4-chloro-1-oxo-1H-isochromen-3-yloxy)ethyl]isothiourea hydrobromide; 2-[2-(7-benzamido-4-chloro-1-oxo-1H-isochromen-3-yloxy)ethyl]isothiourea hydrobromide; 2-[3-(7-amino-4-chloro-1-oxo-1H-isochromen-3-yloxy)propyl]isothiourea hydrobromide; 2-[3-(7-benzamido-4-chloro-1-oxo-1H-isochromen-3-yloxy]propyl)isothiourea hydrobromide; 3-(2-bromoethoxy)-7-nitro-1H-isochromen-1-one; 3-(3-bromopropoxy)-4-trifluoroacetyl-1H-isochromen-1-one; 3-(3-bromopropoxy)-7-nitro-1H-isochromen-1-one; 4-chloro-3-alkoxyisocoumarin (competitive reversible inhibition); 7-amino-3-(2-bromoethoxy)-1H-isochromen-1-one; development of potent uncharged inhibitors of uPA based upon the isocoumarin scaffold, bromine occupies the same position as positively charged arginino mimetic groups, structure activity relationships, inhibitor synthesis and molecular modeling, overview; N-[3-(2-bromoethoxy)-4-chloro-1-oxo-1H-isochromen-7-yl]benzamide; N-[3-(3-bromopropoxy)-4-chloro-1-oxo-1H-isochromen-7-yl]benzamide (competitive reversible inhibition mechanism, the bromine occupies the same position as positively charged arginino mimetic groups, molecular modeling)
Ki: 0.00001 mM for 2-[3-(7-benzamido-4-chloro-1-oxo-1H-isochromen-3-yloxy]propyl)isothiourea hydrobromide (pH 8.8, 25°C); 0.00002 mM for 2-[2-(7-amino-4-chloro-1-oxo-1H-isochromen-3-yloxy)ethyl]isothiourea hydrobromide (pH 8.8, 25°C); 0.000034 mM for N-[3-(3-bromopropoxy)-4-chloro-1-oxo-1H-isochromen-7-yl]benzamide (pH 8.8, 25°C); 0.000038 mM for 2-[3-(7-amino-4-chloro-1-oxo-1H-isochromen-3-yloxy)propyl]isothiourea hydrobromide (pH 8.8, 25°C); 0.000084 mM for 2-[2-(7-benzamido-4-chloro-1-oxo-1H-isochromen-3-yloxy)ethyl]isothiourea hydrobromide (pH 8.8, 25°C); 0.0014 mM for N-[3-(2-bromoethoxy)-4-chloro-1-oxo-1H-isochromen-7-yl]benzamide (pH 8.8, 25°C); 0.0042 mM for 3-(2-bromoethoxy)-7-nitro-1H-isochromen-1-one (pH 8.8, 25°C); 0.0043 mM for 3-(3-bromopropoxy)-7-nitro-1H-isochromen-1-one (pH 8.8, 25°C); 0.014 mM for 3-(3-bromopropoxy)-4-trifluoroacetyl-1H-isochromen-1-one (pH 8.8, 25°C); 0.065 mM for 7-amino-3-(2-bromoethoxy)-1H-isochromen-1-one (pH 8.8, 25°C)
pH optimum: 8.8 (assay at)
Temperature optimum: 25 °C (assay at)
Application: drug development (the enzyme is an attractive target for the development of small molecule active site inhibitors)
Names used: uPA; Urokinase-type plasminogen activator

Shanmukhappa, K.; Sabla, G.E.; Degen, J.L.; Bezerra, J.A. Urokinase-type plasminogen activator supports liver repair independent of its cellular receptor (2006), BMC Gastroenterol., 6, 40.
Organisms: Mus musculus
Natural substrates and products: the enzyme supports liver repair independent of its cellular receptor uPAR, overview; plasminogen + H2O -> plasmin + ? (the urokinase-type and tissue-type plasminogen activators regulate liver matrix remodelling through the conversion of plasminogen to the active protease plasmin, uPA is bound to its receptor uPAR, overview)
Substrates and products: plasminogen + H2O -> plasmin + ?
Localisation: extracellular
Source tissue: liver (matrix)
Names used: uPA; Urokinase-type plasminogen activator

Kim, C.K.; Hong, S.H.; Joe, Y.A.; Shim, B.S.; Lee, S.K.; Hong, Y.K. The recombinant kringle domain of urokinase plasminogen activator inhibits in vivo malignant glioma growth (2007), Cancer Sci., 98, 253-258.
Organisms: Homo sapiens
Variants: the isolated recombinant kringle domain UK1 of uPA shows in vivo antitumor effects in a brain tumor model, systemic administration of purified recombinant UK1 leads to suppression of the growth of a U87 human glioma xenograft, implanted into the brains of male BALB/cSlc nude mice, overview
Cloning: expression of the enzyme's kringle domain UK1 in Pichia pastoris
Purification: recombinant isolated kringle domain UK1 from Pichia pastoris
Names used: uPA; Urokinase plasminogen activator

Chu, S.C.; Yang, S.F.; Lue, K.H.; Hsieh, Y.S.; Li, T.J.; Lu, K.H. Naproxen, meloxicam and methylprednisolone inhibit urokinase plasminogen activator and inhibitor and gelatinases expression during the early stage of osteoarthritis (2008), Clin. Chim. Acta, 387, 90-96.
Organisms: Homo sapiens
Inhibitors (-): meloxicam (reduces enzyme secretion in chondral and synovial cultures downregulating the PA/plasmin system); methylprednisolone (reduces enzyme secretion in chondral and synovial cultures downregulating the PA/plasmin system); naproxen (reduces enzyme secretion in chondral and synovial cultures downregulating the PA/plasmin system)
Specific activity: enzyme activity in different tissues with and without inhibitor treatment, overview
Source tissue: cartilage; knee; meniscus; synovium
Names used: uPA; Urokinase plasminogen activator; urokinase-type PA

Skeldal, S.; Larsen, J.V.; Pedersen, K.E.; Petersen, H.H.; Egelund, R.; Christensen, A.; Jensen, J.K.; Gliemann, J.; Andreasen, P.A. Binding areas of urokinase-type plasminogen activator-plasminogen activator inhibitor-1 complex for endocytosis receptors of the low-density lipoprotein receptor family, determined by site-directed mutagenesis (2006), FEBS J., 273, 5143-5159.
Organisms: Homo sapiens
Natural substrates and products: the enzyme-plasminogen activator inhibitor-1 complex in intenalized by endocytosis via binding of membrane-bound receptors, overview; plasminogen + H2O -> plasmin + ?
Substrates and products: S-2444 + H2O -> pyroGlu-Gly-Arg + 4-nitroaniline (i.e. pyro-Glu-Gly-Arg-p-nitroanilide, a chromogenic substrate)
Inhibitors (-): plasminogen activator inhibitor-1 (i.e. PAI-1, complexes the enzyme, binding structure, the 10-100-fold higher affinity of the uPA-PAI-1 complex compared with the free components depends on the bonus effect of bringing the binding areas on uPA and PAI-1 together on the same binding entity, overview, inhibitor mutants K71A/R78A/Y81A/K82A, K82A-R120A, and R78A-K124A show reduced binding to the enzyme and the enzyme receptors, effects of several mutations of the inhibitor protein on complex formation and endocytosis, overview)
KM: binding kinetics of enzyme with enzyme receptors VLDLR-I, SorLA, or LRP-1A , overview
Variants: deletion of the N-terminal growth factor domain of uPA reduced the affinity for enzyme receptors 2-4fold, depending on the receptor, e.g. VLDLR-I, SorLA, or LRP-1A, and deletion of both the growth factor domain and the kringle reduced the receptor affinity 7fold, overview; R178A/R179A/R181A (site-directed mutagenesis, the mutant shows reduced receptor binding)
pH optimum: 7.4 (assay at)
Temperature optimum: 37 °C (assay at)
Cloning: expression of wild-type and mutant enzymes in HEK-293T cells
Names used: uPA; Urokinase-type plasminogen activator

Crippa, M.P. Urokinase-type plasminogen activator (2007), Int. J. Biochem. Cell Biol., 39, 690-694.
Organisms: Homo sapiens
Natural substrates and products: the enzyme is a serine protease involved in tissue remodeling and cell migration, the active form of uPA is bound to its high affinity receptor on the cell surface, where specific inhibitors modulate its enzymatic activity, such inhibitors also regulate the cell surface levels of uPA by triggering the internalization of the uPA-receptor-inhibitor complex via endocytosis, overview, the C-terminus of the N-terminal region contains a sequence that interacts with alphaVbeta3 integrin and is relevant for cell migration, overview; plasminogen + H2O -> plasmin + ?
Substrates and products: the amino-terminal fragment ATF of uPA contains an EGF-like and a kringle domain, involved in the binding of the receptor, chain B contains the catalytic site and maintains the ability to activate plasminogen also when it is not bound to the receptor, the C-terminus of the N-terminal region contains a sequence that interacts with alphaVbeta3 integrin and is relevant for cell migration, overview
Inhibitors (-): the active form of uPA is bound to its high affinity receptor on the cell surface, where specific inhibitors modulate its enzymatic activity, such inhibitors also regulate the cell surface levels of uPA by triggering the internalization of the uPA-receptor-inhibitor complex via endocytosis; plasminogen activator inhibitor 1
Localisation: cell surface (the active form of uPA is bound to its high affinity receptor uPAR on the cell surface); extracellular (extracellular matrix, the active form of uPA is bound to its high affinity receptor uPAR on the cell surface)
Post-translational modification: proteolytic modification (the enzyme is produced as inactive pro-enzyme, which undergoes several post-translational modifications, the zymogen binds its own receptor uPAR and is cleaved by neighboring, membrane-bound plasmin or other proteases at K158-K159 to produce the active two-chain form held together by a single disulfide bond, further cleavage of pro-uPA at K135-K136 releases the amino-terminal fragment of uPA, overview)
Subunits: x * 53000, pro-uPA, SDS-PAGE; the amino-terminal fragment ATF of uPA contains an EGF-like and a kringle domain, involved in the binding of the receptor, chain B contains the catalytic site and maintains the ability to activate plasminogen also when it is not bound to the receptor, the C-terminus of the N-terminal region contains a sequence that interacts with alphaVbeta3 integrin and is relevant for cell migration
Molecular weight: 53000 Da (x * 53000, pro-uPA, SDS-PAGE)
Cloning: DNA and amino acid sequence analysis
Names used: uPA; Urokinase-type plasminogen activator

Stempien-Otero, A.; Plawman, A.; Meznarich, J.; Dyamenahalli, T.; Otsuka, G.; Dichek, D.A. Mechanisms of cardiac fibrosis induced by urokinase plasminogen activator (2006), J. Biol. Chem., 281, 15345-15351.
Organisms: Homo sapiens, Mus musculus
Natural substrates and products: plasminogen + H2O -> plasmin + ? [Mus musculus]; plasminogen + H2O -> plasmin + ? (hearts with end-stage failure and fibrosis have macrophage accumulation and elevated plasminogen activator activity, mechanisms that link macrophage accumulation and plasminogen activator activity with cardiac fibrosis, dependent on localization of uPA by the uPA receptor uPAR, on activation of plasminogen by uPA and subsequent activation of transforming growth factor-beta1 and matrix metalloproteinase MMP-2 and MMP-9 by plasmin, overview, uPA-induced cardiac fibrosis can be attenuated by treatment with verapamil, plasminogen is necessary for uPA-induced cardiac fibrosis and macrophage accumulation, but uPAR is not) [Homo sapiens]
Substrates and products: plasminogen + H2O -> plasmin + ? [Homo sapiens]
Source tissue: heart [Mus musculus]; heart (hearts with end-stage failure and fibrosis have macrophage accumulation and elevated plasminogen activator activity, mechanisms that link macrophage accumulation and plasminogen activator activity with cardiac fibrosis, overview) [Homo sapiens]; macrophage [Mus musculus]; macrophage (from bone-marrow) [Homo sapiens]
Names used: uPA [Mus musculus, Homo sapiens]; Urokinase plasminogen activator [Mus musculus, Homo sapiens]